Satb1 (MGI:MGI:105084)
Organism: Mus musculus
Type: Gene Ontology causal activity model

Annotated activities:
- Satb1 has DNA binding [direct assay: PMID 15851481]
- Satb1 has DNA-binding transcription factor activity [direct assay: PMID 12692553]
- Satb1 has chromatin binding [direct assay: PMID 21930775]
- Satb1 acts causally upstream of or within negative regulation of transcription by RNA polymerase II [sequence orthology: GO_REF:0000008]
- Satb1 acts causally upstream of or within activated T cell proliferation (acts on population of T cell) [mutant phenotype: PMID 15814699]
- Satb1 acts causally upstream of or within epidermis development [mutant phenotype: PMID 21930775]
- Satb1 acts causally upstream of or within CD8-positive, alpha-beta T cell differentiation (occurs in spleen; results in acquisition of features of CD8-positive, alpha-beta T cell) [mutant phenotype: PMID 15814699]
- Satb1 acts causally upstream of or within chromatin organization [direct assay: PMID 12692553]
- Satb1 acts causally upstream of or within chromatin remodeling [mutant phenotype: PMID 21930775]
- Satb1 acts causally upstream of or within CD8-positive, alpha-beta T cell differentiation (occurs in thymus; results in acquisition of features of CD8-positive, alpha-beta T cell) [mutant phenotype: PMID 10716941, PMID 15814699]
- Satb1 acts causally upstream of or within reflex [mutant phenotype: PMID 10716941]
- Satb1 acts causally upstream of or within regulation of DNA-templated transcription [direct assay: PMID 12692553]
- Satb1 acts causally upstream of or within T cell activation [mutant phenotype: PMID 10716941]
- Satb1 acts causally upstream of or within CD4-positive, alpha-beta T cell differentiation (occurs in thymus; results in acquisition of features of CD4-positive, alpha-beta T cell) [mutant phenotype: PMID 10716941]
Other statements:
- Satb1 (located in chromatin) [direct assay: PMID 15851481]
- Satb1 (located in heterochromatin) [direct assay: PMID 12692553]
- Satb1 (located in nuclear matrix) [direct assay: PMID 15851481]